Complex: NR1H2-RXRA complex
Species: Homo sapiens
Database: CORUM
Description: The retinoid X receptors mediate both the organismal and cellular effects of intracellular retinoic acids. LXRs are nuclear receptors that regulate the metabolisms of several important lipids, including cholesterol and bile acids. LXR can be activated by heterodimerization alone in the absence of a ligand, via a mechanism referred to as ‘‘dimerization-induced activation” (PMID: 9199332). This is a unique mechanism, which has not been described for other nuclear receptors. Thus, the interaction of RXR with LXR appears to induce a conformational alteration in the LXR–ligand- binding domain, which is similar to structural changes induced by the binding of the ligand; this phenomenon is referred to as the ‘‘phantom ligand effect”.
Synonyms: LXRB-NR2B1 complex
Functions: nucleus; regulation of DNA-templated transcription; cellular response to hormone stimulus; cellular response to retinoic acid
Drugs: Using surface plasmon resonance analysis, it was shown that alitretinoin (9-cis retinoic acid) leads to a tighter NR1H2-RXRA complex (PMID: 15722453).
Cell line: in vitro
Purification: surface plasmon resonance
Reference: PMID 15722453

Subunits (2):
- NR1H2 (nuclear receptor subfamily 1 group H member 2): Oxysterols receptor LXR-beta
- RXRA (retinoid X receptor alpha): Retinoic acid receptor RXR-alpha
